# MTFP1
Organism: Homo sapiens
Identifier: Q9UDX5
Protein name: Mitochondrial fission process protein 1

Regulation collected from pathway and interaction resources:
- EIF4E (Eukaryotic translation initiation factor 4E) activates MTFP1 [SIGNOR; PMID 28918902]
- AR (Androgen receptor) regulates transcription of MTFP1 [HTRIdb; PMID 20610535]
- FOXP3 (Forkhead box protein P3) regulates transcription of MTFP1 [HTRIdb; PMID 20554955]
- HIF1A (Hypoxia-inducible factor 1-alpha) regulates transcription of MTFP1 [HTRIdb; PMID 19828020]

Intercellular roles and location: intracellular, transmembrane
SIGNOR pathways: Mitochondrial dynamics in T cell exhaustion